References for The V-type ATPase assembly factor, ATP6AP1 (ATP6AP1) Family (TC 8.A.107)
============================================================

Gokey, J.J., A. Dasgupta, and J.D. Amack. (2015). The V-ATPase accessory protein Atp6ap1b mediates dorsal forerunner cell proliferation and left-right asymmetry in zebrafish. Dev Biol 407: 115-130.
Guida, M.C., T. Hermle, L.A. Graham, V. Hauser, M. Ryan, T.H. Stevens, and M. Simons. (2018). ATP6AP2 functions as a V-ATPase assembly factor in the endoplasmic reticulum. Mol. Biol. Cell mbcE18040234. [Epub: Ahead of Print]
Rujano, M.A., M. Cannata Serio, G. Panasyuk, R. Péanne, J. Reunert, D. Rymen, V. Hauser, J.H. Park, P. Freisinger, E. Souche, M.C. Guida, E.M. Maier, Y. Wada, S. Jäger, N.J. Krogan, O. Kretz, S. Nobre, P. Garcia, D. Quelhas, T.D. Bird, W.H. Raskind, M. Schwake, S. Duvet, F. Foulquier, G. Matthijs, T. Marquardt, and M. Simons. (2017). Mutations in the X-linked cause a glycosylation disorder with autophagic defects. J Exp Med 214: 3707-3729.
Schoonderwoert, V.T. and G.J. Martens. (2002). Structural gene organization and evolutionary aspects of the V-ATPase accessory subunit Ac45. Biochim. Biophys. Acta. 1574: 245-254.